Glutathione biosynthesis in Neisseria meningitidis serogroup B (strain ATCC BAA-335 / MC58)

Class: Sulfur metabolism

Sub-pathway: glutathione from L-cysteine and L-glutamate
Step 2 of 2: Glutathione synthetase, gene gshB (NMB1559), UniProt Q9JYJ3, EC 6.3.2.3
  gamma-L-glutamyl-L-cysteine + glycine + ATP = glutathione + ADP + phosphate + H(+) [RHEA:13557]
  Cofactors: Mg(2+), Mn(2+)
  Evidence for the pathway: by sequence model
